Regulon: Rex regulon
Organism: Nocardioides sp. JS614
Source: RegPrecise 3
Regulator type: Transcription factor
Regulation mode: repressor
Size: 30 genes in 4 operons
Method: comparative genomics reconstruction; positions are relative to the first gene's start codon
Biological process: Energy metabolism
Effector: NADH
Regulator family: Rex
Regulator locus tag: Noca_0493
Regulog: Rex - Actinomycetales

Regulated operons:
Operon whiB
  Site: TCGTGAATGCGTTCACTT at -100 (score 5.3)
  whiB (Noca_1713): WhiB-family transcriptional regulator involved in differentiation and sporulation
Operon atpI-atpI-atpB-atpE-atpF-atpH-atpA-atpG-atpD-atpC
  Site: TTGTGTTAACTTTCACAA at -76 (score 5)
  atpI (Noca_1755): ATP synthase protein I
  atpI (Noca_1756): ATP synthase protein I
  atpB (Noca_1757): ATP synthase A chain (EC 3.6.3.14)
  atpE (Noca_1758): ATP synthase C chain (EC 3.6.3.14)
  atpF (Noca_1759): ATP synthase B chain (EC 3.6.3.14)
  atpH (Noca_1760): ATP synthase delta chain (EC 3.6.3.14)
  atpA (Noca_1761): ATP synthase alpha chain (EC 3.6.3.14)
  atpG (Noca_1762): ATP synthase gamma chain (EC 3.6.3.14)
  atpD (Noca_1763): ATP synthase beta chain (EC 3.6.3.14)
  atpC (Noca_1764): ATP synthase epsilon chain (EC 3.6.3.14)
Operon rex-hemA-hemC-hemD-hemB
  Site: TTGTTCTCCTGTTCACAA at -118 (score 4.4)
  rex (Noca_0493): Redox-sensitive transcriptional regulator Rex
  hemA (Noca_0494): Glutamyl-tRNA reductase (EC 1.2.1.70)
  hemC (Noca_0495): Porphobilinogen deaminase (EC 2.5.1.61)
  hemD (Noca_0496): Uroporphyrinogen-III methyltransferase (EC 2.1.1.107) / Uroporphyrinogen-III synthase (EC 4.2.1.75)
  hemB (Noca_0497): Porphobilinogen synthase (EC 4.2.1.24)
Operon nuoA-nuoB-nuoCD-nuoCD-nuoE-nuoF-nuoG-nuoH-nuoI-nuoJ-nuoK-nuoL-nuoM-nuoN
  Site: TCGTGATTGTGTTCACAA at -87 (score 5.6)
  nuoA (Noca_0520): NADH ubiquinone oxidoreductase chain A (EC 1.6.5.3)
  nuoB (Noca_0521): NADH-ubiquinone oxidoreductase chain B (EC 1.6.5.3)
  nuoCD (Noca_0522): NADH-ubiquinone oxidoreductase chain C, chainD (EC 1.6.5.3)
  nuoCD (Noca_0523): NADH-ubiquinone oxidoreductase chain C, chainD (EC 1.6.5.3)
  nuoE (Noca_0524): NADH-ubiquinone oxidoreductase chain E (EC 1.6.5.3)
  nuoF (Noca_0525): NADH-ubiquinone oxidoreductase chain F (EC 1.6.5.3)
  nuoG (Noca_0526): NADH-ubiquinone oxidoreductase chain G (EC 1.6.5.3)
  nuoH (Noca_0527): NADH-ubiquinone oxidoreductase chain H (EC 1.6.5.3)
  nuoI (Noca_0528): NADH-quinone oxidoreductase, chain I
  nuoJ (Noca_0529): NADH-ubiquinone oxidoreductase chain J (EC 1.6.5.3)
  nuoK (Noca_0530): NADH-ubiquinone oxidoreductase chain K (EC 1.6.5.3)
  nuoL (Noca_0531): NADH-ubiquinone oxidoreductase chain L (EC 1.6.5.3)
  nuoM (Noca_0532): NADH-ubiquinone oxidoreductase chain M (EC 1.6.5.3)
  nuoN (Noca_0533): NADH-ubiquinone oxidoreductase chain N (EC 1.6.5.3)
